MNXR194590: reaction in the MetaNetX namespace

Reaction: UDP (MNXM1102128) + tigogenin 3-O-beta-D-glucopyranoside (MNXM1128552) + H(+) (MNXM1) = UDP-alpha-D-glucose (MNXM1364019) + tigogenin (MNXM731519)
Mass and charge balanced.
Compounds:
- UDP (MNXM1102128; chebi:58223), C9H11N2O12P2, charge -3, SMILES O=C1C=CN([C@@H]2O[C@H](COP(=O)([O-])OP(=O)([O-])[O-])[C@@H](O)[C@H]2O)C(=O)N1
- tigogenin 3-O-beta-D-glucopyranoside (MNXM1128552; chebi:166995), C33H54O8, charge 0, SMILES C[C@@H]1CC[C@@]2(OC1)O[C@H]1C[C@H]3[C@@H]4CC[C@H]5C[C@@H](O[C@@H]6O[C@H](CO)[C@@H](O)[C@H](O)[C@H]6O)CC[C@]5(C)[C@H]4CC[C@]3(C)[C@H]1[C@@H]2C
- H(+) (MNXM1; mnx:PROTON), H, charge 1, SMILES [H+]
- UDP-alpha-D-glucose (MNXM1364019; chebi:58885), C15H22N2O17P2, charge -2, SMILES O=C1C=CN([C@@H]2O[C@H](COP(=O)([O-])OP(=O)([O-])O[C@H]3O[C@H](CO)[C@@H](O)[C@H](O)[C@H]3O)[C@@H](O)[C@H]2O)C(=O)N1
- tigogenin (MNXM731519; chebi:9595), C27H44O3, charge 0, SMILES C[C@@H]1CC[C@@]2(OC1)O[C@H]1C[C@H]3[C@@H]4CC[C@H]5C[C@@H](O)CC[C@]5(C)[C@H]4CC[C@]3(C)[C@H]1[C@@H]2C

The same reaction in each source database:
- Rhea 66276: tigogenin + UDP-alpha-D-glucose = tigogenin 3-O-beta-D-glucopyranoside + UDP + H(+)
